Equation: a (9Z,12Z)-octadecadienoyl-containing glycerolipid + 2 Fe(II)-[cytochrome b5] + O2 + 2 H(+) = a (5Z,9Z,12Z)-octadecatrienoyl-containing glycerolipid + 2 Fe(III)-[cytochrome b5] + 2 H2O
Left side:
- a (9Z,12Z)-octadecadienoyl-containing glycerolipid [linoleoyl-containing glycerolipid]: CHEBI:88351; formula C18H31OR, charge 0; SMILES *C(=O)CCCCCCC/C=C\C/C=C\CCCCC
- O2 [dioxygen]: CHEBI:15379; formula O2, charge 0; SMILES O=O
- 2 x Fe(II)-[cytochrome b5]: GENERIC:10438; reactive part Fe(2+) (CHEBI:29033)
- 2 x H(+) [hydron]: CHEBI:15378; formula H, charge 1; SMILES [H+]
Right side:
- a (5Z,9Z,12Z)-octadecatrienoyl-containing glycerolipid [(5Z,9Z,12Z)-octadecatrienoyl-containing glycerolipid]: CHEBI:88238; formula C18H29OR, charge 0; SMILES *C(=O)CCC/C=C\CC/C=C\C/C=C\CCCCC
- 2 x Fe(III)-[cytochrome b5]: GENERIC:10439; reactive part Fe(3+) (CHEBI:29034)
- 2 x H2O [water]: CHEBI:15377; formula H2O, charge 0; SMILES O
Reaction SMILES (left to right): *C(=O)CCCCCCC/C=C\C/C=C\CCCCC.[Fe+2].[Fe+2].O=O.[H+].[H+]>>*C(=O)CCC/C=C\CC/C=C\C/C=C\CCCCC.[Fe+3].[Fe+3].[H]O[H].[H]O[H]
Status: approved, chemically balanced.

Enzymes curated in Swiss-Prot (1 proteins, 1 organisms):
- Chlamydomonas reinhardtii (Chlamydomonas smithii): DES (Q2HWK7; experimental; PMID:16267098)

Literature: PMID:16267098

Enzyme classification: EC 1.14.19.12, acyl-lipid omega-(9-4) desaturase
Gene Ontology function: GO:0102431 acyl-lipid omega-(9-4) desaturase activity
Cross-references: MetaCyc RXN-13858
Rhea entry RHEA:46236.
